EC 2.6.1.114: 8-demethyl-8-aminoriboflavin-5'-phosphate synthase

Reaction catalysed:
- FMN + L-glutamate + 3 A + O2 + H2O = 8-amino-8-demethylriboflavin 5'-phosphate + 2-oxoglutarate + 3 AH2 + CO2 + H(+)
Comments:
- The enzyme, characterized from the bacterium Streptomyces davawensis, has the activities of an oxidoreductase, a decarboxylase, and an aminotransferase.
- Its combined actions result in the replacement of a methyl substituent of one of the aromatic rings of FMN by an amino group, a step in the biosynthetic pathway of roseoflavin.
- The reaction requires thiamine for completion.
Class: Transferases (EC 2.-.-.-) > Transferring nitrogenous groups (EC 2.6.-.-) > Transaminases (EC 2.6.1.-)
Rhea reactions: FMN + L-glutamate + 3 A + O2 + H2O = 8-amino-8-demethylriboflavin 5'-phosphate + 2-oxoglutarate + 3 AH2 + CO2 + H(+) (RHEA:54992)
Pathways recorded on its proteins:
- Antibiotic biosynthesis (1)

Swiss-Prot proteins (1 in 1 organisms):
- Streptomyces davaonensis (strain DSM 101723 / JCM 4913 / KCC S-0913 / 768): rosB (K4REZ6)
